homomethionine N-monooxygenase
EC 1.14.14.42
Class: Oxidoreductases > Acting on paired donors, with incorporation or reduction of molecular oxygen > With reduced flavin or flavoprotein as one donor, and incorporation of one atom of oxygen into the other donor
Systematic name: L-polyhomomethionine,[NADPH---hemoprotein reductase]:oxygen oxidoreductase
Also called: CYP79F1 (gene name); CYP79F2 (gene name)

Reaction
- an L-polyhomomethionine + 2 [reduced NADPH---hemoprotein reductase] + 2 O2 = an (E)-omega-(methylsulfanyl)alkanal oxime + 2 [oxidized NADPH---hemoprotein reductase] + CO2 + 3 H2O (overall reaction)
- (1a) an L-polyhomomethionine + [reduced NADPH---hemoprotein reductase] + O2 = an L-N-hydroxypolyhomomethionine + [oxidized NADPH---hemoprotein reductase] + H2O
- (1b) an L-N-hydroxypolyhomomethionine + [reduced NADPH---hemoprotein reductase] + O2 = an L-N,N-dihydroxypolyhomomethionine + [oxidized NADPH---hemoprotein reductase] + H2O
- (1c) an L-N,N-dihydroxypolyhomomethionine = an (E)-omega-(methylsulfanyl)alkanal oxime + CO2 + H2O

Reactions in KEGG
- Homomethionine + 2 [Reduced NADPH---hemoprotein reductase] + 2 Oxygen <=> 4-Methylthiobutanaldoxime + 2 [Oxidized NADPH---hemoprotein reductase] + CO2 + 3 H2O (R08665)
- Dihomomethionine + 2 [Reduced NADPH---hemoprotein reductase] + 2 Oxygen <=> 5-Methylthiopentanaldoxime + 2 [Oxidized NADPH---hemoprotein reductase] + CO2 + 3 H2O (R08670)
- Trihomomethionine + 2 [Reduced NADPH---hemoprotein reductase] + 2 Oxygen <=> 6-Methylthiohexanaldoxime + 2 [Oxidized NADPH---hemoprotein reductase] + CO2 + 3 H2O (R08672)
- Tetrahomomethionine + 2 [Reduced NADPH---hemoprotein reductase] + 2 Oxygen <=> 7-Methylthioheptanaldoxime + 2 [Oxidized NADPH---hemoprotein reductase] + CO2 + 3 H2O (R08673)
- Pentahomomethionine + 2 [Reduced NADPH---hemoprotein reductase] + 2 Oxygen <=> 8-Methylthiooctanaldoxime + 2 [Oxidized NADPH---hemoprotein reductase] + CO2 + 3 H2O (R08674)
- Hexahomomethionine + 2 [Reduced NADPH---hemoprotein reductase] + 2 Oxygen <=> 9-Methylthiononanaldoxime + 2 [Oxidized NADPH---hemoprotein reductase] + CO2 + 3 H2O (R08675)
- L-Polyhomomethionine + 2 [Reduced NADPH---hemoprotein reductase] + 2 Oxygen <=> omega-(Methylthio)-(E)-alkanal oxime + 2 [Oxidized NADPH---hemoprotein reductase] + CO2 + 3 H2O (R11646)
- L-Polyhomomethionine + [Reduced NADPH---hemoprotein reductase] + Oxygen <=> L-N-Hydroxypolyhomomethionine + [Oxidized NADPH---hemoprotein reductase] + H2O (R11647)
- L-N-Hydroxypolyhomomethionine + [Reduced NADPH---hemoprotein reductase] + Oxygen <=> L-N,N-Dihydroxypolyhomomethionine + [Oxidized NADPH---hemoprotein reductase] + H2O (R11648)
- L-N,N-Dihydroxypolyhomomethionine <=> omega-(Methylthio)-(E)-alkanal oxime + CO2 + H2O (R11649)

Substrates
- L-polyhomomethionine; [reduced NADPH---hemoprotein reductase]; O2; L-N-hydroxypolyhomomethionine; L-N,N-dihydroxypolyhomomethionine

Products
- (E)-omega-(methylsulfanyl)alkanal oxime; [oxidized NADPH---hemoprotein reductase]; CO2; H2O; L-N-hydroxypolyhomomethionine; L-N,N-dihydroxypolyhomomethionine

Pathways
- Glucosinolate biosynthesis (map00966)
- Biosynthesis of secondary metabolites (map01110)

Comment
- This plant cytochrome P-450 (heme thiolate) enzyme is involved in methionine-derived aliphatic glucosinolates biosynthesis. It catalyses two successive N-hydroxylations, which are followed by dehydration and decarboxylation. CYP79F1 from Arabidopsis thaliana can metabolize mono-, di-, tri-, tetra-, penta-, and hexahomomethionine to their corresponding aldoximes, while CYP79F2 from the same plant can only metabolize penta- and hexahomomethionine.

Orthologs
- homomethionine N-monooxygenase (CYP79F2, K12155): Arabidopsis CYP79F2
- homomethionine N-monooxygenase (CYP79F1, K12154): Arabidopsis CYP79F1

History
- EC 1.14.14.42 created 2017

References
- Hansen CH et al. Cytochrome p450 CYP79F1 from arabidopsis catalyzes the conversion of dihomomethionine and trihomomethionine to the corresponding aldoximes in the biosynthesis of aliphatic glucosinolates. J Biol Chem 276:11078-85 (2001) PMID:11133994
- Chen S et al. CYP79F1 and CYP79F2 have distinct functions in the biosynthesis of aliphatic glucosinolates in Arabidopsis. Plant J 33:923-37 (2003) PMID:12609033
